ModelSEED biochemistry: compounds

sesterfisherol (cpd32974): formula C25H42O, charge 0, mass 358.606; SMILES C/C1=C2\CC[C@@H](C)[C@@H]2CC[C@H](C)[C@H]2C[C@@]3(C)CC[C@H](C(C)C)[C@@H]3C[C@]12O; InChIKey VQMHZILKNHUAMP-AISFCYSSSA-N; synonyms (3R,3aS,6S,6aR,7aR,10R,10aS,11aR,12Z)-3,6,7a,12-tetramethyl-10-(propan-2-yl)-2,3,3a,4,5,6,6a,7,7a,8,9,10,10a,11-tetradecahydrocyclopenta[4,5]cycloocta[1,2-f]inden-11a(1H)-ol; MetaCyc CPD-20216; ChEBI 138046; reaction: H2O + pendp => PPi + sesterfisherol (rxn47785)
(2-acetamidoethyl)phosphonate (cpd32976): formula C4H9NO4P, charge -1, mass 165.085; SMILES CC(=O)NCCP(=O)([O-])O; InChIKey ACVGHZIZZPJLSQ-UHFFFAOYSA-M; MetaCyc CPD-19243; ChEBI 142479; reaction: Acetyl-CoA + Ciliatine <=> CoA + H+ + (2-acetamidoethyl)phosphonate (rxn41700)
C29-mycolipanoyl-CoA (cpd32982): formula C50H88N7O17P3S, charge -4, mass 1184.263; SMILES CCCCCCCCCCCCCCCCCCCC[C@H](C)C[C@H](C)C[C@H](C)C(=O)SCCNC(=O)CCNC(=O)[C@H](O)C(C)(C)COP(=O)([O-])OP(=O)([O-])OC[C@H]1O[C@@H](n2cnc3c(N)ncnc32)[C@H](O)[C@@H]1OP(=O)([O-])[O-]; InChIKey KWGSDKMGXNJFMR-PWHGEVOMSA-J; MetaCyc CPD-18571
(R)-albendazole S-oxide (cpd32983): formula C12H15N3O3S, charge 0, mass 281.329; SMILES CCC[S@@](=O)c1ccc2[nH]c(NC(=O)OC)nc2c1; InChIKey VXTGHWHFYNYFFV-LJQANCHMSA-N; MetaCyc CPD-20521
2-iodosobenzoate (cpd32984): formula C7H4IO3, charge -1, mass 263.011; SMILES O=Ic1ccccc1C(=O)[O-]; InChIKey IFPHDUVGLXEIOQ-UHFFFAOYSA-M; synonyms 2-iodosobenzoic acid; 2-iodosylbenzoic acid; o-iodosobenzoate; o-iodosobenzoic acid; o-odosylbenzoic acid; MetaCyc CPD-16169
beta-L-sorbofuranose (cpd32986): formula C6H12O6, charge 0, mass 180.157; SMILES OC[C@@H]1O[C@@](O)(CO)[C@@H](O)[C@@H]1O; InChIKey RFSUNEUAIZKAJO-FSIIMWSLSA-N; MetaCyc CPD-15989; reaction: H+ [inside] + PTSH-PHOSPHORYLATED [inside] + beta-L-sorbofuranose [outside] <=> Protein-Histidines [inside] + beta-L-sorbofuranose 1-phosphate [inside] (rxn43691)
N-acetyl-L-tyrosine (cpd32988): formula C11H12NO4, charge -1, mass 222.22; SMILES CC(=O)N[C@@H](Cc1ccc(O)cc1)C(=O)[O-]; InChIKey CAHKINHBCWCHCF-JTQLQIEISA-M; MetaCyc CPD-20336
graphinone (cpd32989): formula C16H24O5, charge 0, mass 296.363; SMILES CO[C@@H]1C(=O)CC[C@]2(CO2)[C@@]1(O)[C@@]1(C)O[C@@H]1CC=C(C)C; InChIKey NESRXFGQJARQNM-OWYFMNJBSA-N; synonyms ovalicin; MetaCyc CPD-19223
asterrate (cpd32990): formula C17H15O8, charge -1, mass 347.301; SMILES COC(=O)c1cc(O)cc(OC)c1Oc1cc(C)cc(O)c1C(=O)[O-]; InChIKey XOKVHFNTYHPEHN-UHFFFAOYSA-M; synonyms asterric acid; MetaCyc CPD-14538; reaction: H2O + (+)-Bisdechlorogeodin <=> H+ + asterrate (rxn44700)
2-acetyl-2-decarboxyamido-oxytetracycline (cpd32993): formula C23H24NO9, charge -1, mass 459.452; SMILES CC(=O)C1=C([O-])[C@@H](N(C)C)[C@@H]2[C@@H](O)[C@H]3C(=C(O)[C@]2(O)C1=O)C(=O)c1c(O)cccc1[C@@]3(C)O; InChIKey CXSLZLZWQICHIJ-JSILLTCQSA-M; MetaCyc CPD-19276
2-chloro-2-propenenitrile (cpd32996): formula C3H2ClN, charge 0, mass 87.508; SMILES C=C(Cl)C#N; InChIKey OYUNTGBISCIYPW-UHFFFAOYSA-N; synonyms 2-chloroacrylonitrile; 2-chloroprop-2-enenitrile; 2-propenenitrile, 2-chloro-; chloroacrylonitrile; MetaCyc CPD-16023
2-methoxy-1,4-benzoquinone (cpd32997): formula C7H6O3, charge 0, mass 138.123; SMILES COC1=CC(=O)C=CC1=O; InChIKey ZJKWJHONFFKJHG-UHFFFAOYSA-N; synonyms 2-methoxy-p-benzoquinone; 2-methoxycyclohexa-2,5-diene-1,4-dione; p-benzoquinone, methoxy; MetaCyc CPD-14558
alpha-D-Kdo-(2->4)-alpha-D-Kdo-(2->6)-lipid A 1-diphosphate (cpd32998): formula C110H197N2O42P3, charge -6, mass 2311.668; SMILES CCCCCCCCCCCCCC(=O)O[C@H](CCCCCCCCCCC)CC(=O)O[C@@H]1[C@@H](NC(=O)C[C@@H](CCCCCCCCCCC)OC(=O)CCCCCCCCCCC)[C@H](OC[C@H]2O[C@H](OP(=O)([O-])OP(=O)([O-])O)[C@H](NC(=O)C[C@H](O)CCCCCCCCCCC)[C@@H](OC(=O)C[C@H](O)CCCCCCCCCCC)[C@@H]2O)O[C@H](CO[C@]2(C(=O)[O-])C[C@@H](O[C@]3(C(=O)[O-])C[C@@H](O)[C@@H](O)[C@@H]([C@H](O)CO)O3)[C@@H](O)[C@@H]([C@H](O)CO)O2)[C@H]1OP(=O)([O-])[O-]; InChIKey FEIRMQZKCHCJCZ-OIPVZEHTSA-H; synonyms (Kdo)2-lipid A 1-diphosphate; MetaCyc CPD-17530; ChEBI 85271; reaction: Bactoprenyl diphosphate + kdo2-lipid a <=> di-trans,poly-cis-Undecaprenyl phosphate + alpha-D-Kdo-(2->4)-alpha-D-Kdo-(2->6)-lipid A 1-diphosphate (rxn40964)
sucrose 3-lauroyl-3'-isovalerate (cpd32999): formula C29H52O13, charge 0, mass 608.722; SMILES CCCCCCCCCCCC(=O)O[C@@H]1[C@@H](O)[C@@H](O[C@]2(CO)O[C@H](CO)[C@@H](O)[C@@H]2OC(=O)CC(C)C)O[C@H](CO)[C@H]1O; InChIKey QUOIZIVFJSMVEM-LWNVEHPYSA-N; synonyms 3-lauroyl-3'-isovaleroyl-sucrose; sucrose 3-lauroyl-3'-isovaleric acid; MetaCyc CPD-19614
quercetin 3-O-(2"-O-D-glucopyranosyl)-beta-D-galactopyranoside (cpd33000): formula C27H28O17, charge -2, mass 626.524; SMILES O=c1c(O[C@@H]2O[C@H](CO)[C@H](O)[C@H](O)[C@H]2O[C@@H]2O[C@H](CO)[C@@H](O)[C@H](O)[C@H]2O)c(-c2ccc(O)c(O)c2)oc2cc([O-])cc([O-])c12; InChIKey RDUAJIJVNHKTQC-PABQPRPFSA-L; synonyms quercetin 3-O-beta-D-glucosylgalactoside; MetaCyc CPD-15106; reaction: UDP-glucose + Hyperin <=> UDP + H+ + quercetin 3-O-(2"-O-D-glucopyranosyl)-beta-D-galactopyranoside (rxn41959)
a thymine-cytidine (6-4) photoproduct in DNA (cpd33001): formula C19H23N5O17P3R2, charge -3; SMILES *OP(=O)([O-])OC[C@H]1O[C@@H]2C[C@@H]1OP(=O)([O-])OC[C@H]1O[C@H](C[C@@H]1OP(=O)([O-])O*)n1ccc(nc1=O)C1N2C(=O)NC(=O)C1(C)N; MetaCyc CPD-20739; reaction: hn + a thymine-cytidine (6-4) photoproduct in DNA <=> adjacent thymidine-2'-deoxycytidine in DNA (rxn45295)
(+)-ipsenol (cpd33002): formula C10H18O, charge 0, mass 154.252; SMILES C=CC(=C)C[C@@H](O)CC(C)C; InChIKey RHAXCOKCIAVHPB-JTQLQIEISA-N; MetaCyc CPD-15929
C-1027 (cpd33006): formula C43H44ClN3O13, charge 2, mass 844.27; SMILES C=C1Oc2cc(OC)cc(C(=O)O[C@H]3COC(=O)C[C@H]([NH3+])c4cc(O)c(c(Cl)c4)O[C@@H]4C#CC=C3C#CC3=CC=C[C@@]34O[C@@H]3OC(C)(C)[C@@H]([NH+](C)C)[C@@H](O)[C@H]3O)c2NC1=O; InChIKey DGGZCXUXASNDAC-QQNGCVSVSA-P; MetaCyc CPD-19705
lyngbyatoxin C (cpd33009): formula C27H39N3O3, charge 0, mass 453.623; SMILES C=CC(C)(C/C=C/C(C)(C)O)c1ccc2c3c(c[nH]c13)C[C@@H](CO)NC(=O)[C@H](C(C)C)N2C; InChIKey VMLLPMJDAXPWAA-PIKNDIPASA-N; MetaCyc CPD-18332; reaction: NADPH + O2 + H+ + lyngbyatoxin A => H2O + NADP + lyngbyatoxin C (rxn43631)
5,6-dihydroxy-2-(4-hydroxyphenyl)-4-oxo-4H-chromen-7-yl beta-D-glucopyranosiduronate (cpd33010): formula C21H16O12, charge -2, mass 461.358; SMILES O=C([O-])[C@H]1O[C@@H](Oc2cc3oc(-c4ccc(O)cc4)cc(=O)c3c([O-])c2O)[C@H](O)[C@@H](O)[C@@H]1O; InChIKey DJSISFGPUUYILV-ZFORQUDYSA-L; synonyms scutellarein 7-O-beta-D-glucuronate; scutellarin; MetaCyc CPD-15063; ChEBI 61284; reaction: UDPglucuronate + Scutellarein <=> UDP + H+ + 5,6-dihydroxy-2-(4-hydroxyphenyl)-4-oxo-4H-chromen-7-yl beta-D-glucopyranosiduronate (rxn48523)
ophiobola-3(20),7,18-trienol (cpd33011): formula C25H40, charge 0, mass 340.591; SMILES CC(C)=CCC[C@H](C)[C@H]1CC[C@]2(C)/C=C3\[C@H](CC[C@@H]3C)/C(C)=C\C[C@@H]12; InChIKey HVZVENPVUYEHDQ-IDNJTVEMSA-N; MetaCyc CPD-18466
IdoA-Rha3S (cpd33012): formula C12H18O14S, charge -2, mass 418.326; SMILES C[C@@H]1OC(O)[C@H](O)[C@H](OS(=O)(=O)[O-])[C@H]1O[C@@H]1O[C@@H](C(=O)[O-])[C@@H](O)[C@H](O)[C@H]1O; InChIKey LBSDDQJYJWODJH-HUWNUUACSA-L; synonyms ulvanobiouronate 3-sulfate B; ulvanobiouronic acid 3-sulfate B; MetaCyc CPD-17748
5,6-diamino-2,4-dihydroxypyrimidine (cpd33013): formula C4H6N4O2, charge 0, mass 142.117; SMILES Nc1[nH]c(=O)[nH]c(=O)c1N; InChIKey BBTNLADSUVOPPN-UHFFFAOYSA-N; synonyms 5,6-diaminopyrimidine-2,4(1H,3H)-dione; 5,6-diaminopyrimidine-2,4-dione; 5,6-diaminouracil; diaminouracil; MetaCyc CPD-20969; ChEBI 46252; reaction: H2O + 5-Amino-6--5-phosphoribosylaminouracil <=> ribose-5-phosphate + 5,6-diamino-2,4-dihydroxypyrimidine (rxn46444)
safracin B (cpd33015): formula C28H37N4O7, charge 1, mass 541.623; SMILES COC1=C(C)C(=O)C2=C(C1=O)[C@H](CNC(=O)[C@H](C)[NH3+])N1[C@@H](O)[C@@H]3Cc4cc(C)c(OC)c(O)c4[C@H]([C@@H]1C2)N3C; InChIKey GKUZBRIJGIGFKC-DODRDYGUSA-O; MetaCyc CPD-18036
2-carboxylatothiophene (cpd33022): formula C5H3O2S, charge -1, mass 127.137; SMILES O=C([O-])c1cccs1; InChIKey QERYCTSHXKAMIS-UHFFFAOYSA-M; synonyms 2-thienoate; 2-thiophenecarboxylate; thienyl-2-carboxylate; thiophene-2-carboxylate; MetaCyc CPD-19597; ChEBI 71237; reaction: ATP + CoA + 2-carboxylatothiophene <=> PPi + AMP + Thiophene-2-carbonyl-CoA (rxn50328)
harzianum A (cpd33023): formula C23H27O6, charge -1, mass 399.463; SMILES CC1=C[C@H]2O[C@@H]3C[C@@H](OC(=O)\C=C/C=C/C=C/C(=O)[O-])[C@](C)(C34CO4)[C@@]2(C)CC1; InChIKey FVRDNLIUSWSBCT-UFZXEYFSSA-M; MetaCyc CPD-18430; reaction: 12,13-epoxy-trichothec-9-en-4beta-ol + 2,4,6 octatrienedioyl-CoA <=> CoA + harzianum A (rxn45733)
(7Z)-pentadec-7-ene (cpd33024): formula C15H30, charge 0, mass 210.402; SMILES CCCCCC/C=C\CCCCCCC; InChIKey ZXFYKYSBFXNVIG-SQFISAMPSA-N; MetaCyc CPD-19873; reaction: 3-hexyl-4-septyloxetan-2-one => CO2 + (7Z)-pentadec-7-ene (rxn46749)
3-hydroxy-4-methylheptanoate (cpd33027): formula C8H15O3, charge -1, mass 159.205; SMILES CCCC(C)C(O)CC(=O)[O-]; InChIKey DNABWSAKHOTPSW-UHFFFAOYSA-M; MetaCyc CPD-21088
caspofungin (cpd33028): formula C52H90N10O15, charge 2, mass 1093.325; SMILES CC[C@H](C)C[C@H](C)CCCCCCCCC(=O)N[C@H]1C[C@@H](O)[C@@H](NCC[NH3+])NC(=O)[C@@H]2[C@@H](O)CCN2C(=O)[C@H]([C@H](O)CC[NH3+])NC(=O)[C@H]([C@H](O)[C@@H](O)c2ccc(O)cc2)NC(=O)[C@@H]2C[C@@H](O)CN2C(=O)[C@H]([C@@H](C)O)NC1=O; InChIKey JYIKNQVWKBUSNH-WVDDFWQHSA-P; MetaCyc CPD-17736
UDP-N-acetyl-alpha-D-fucosamine (cpd33029): formula C17H25N3O16P2, charge -2, mass 589.342; SMILES CC(=O)N[C@H]1[C@@H](OP(=O)([O-])OP(=O)([O-])OC[C@H]2O[C@@H](n3ccc(=O)[nH]c3=O)[C@H](O)[C@@H]2O)O[C@H](C)[C@H](O)[C@@H]1O; InChIKey INJACODUUNZJCO-QLGOPVMHSA-L; synonyms UDP-D-FucNAc; MetaCyc CPD-15648; reaction: NAD-P-OR-NOP + UDP-N-acetyl-alpha-D-fucosamine <=> H+ + UDP-2-acetamido-2,6-dideoxy-alpha-D-xylo-4-hexulose + NADH-P-OR-NOP (rxn41689)
BmGT (cpd33031): formula C15H20N2O4S2, charge 0, mass 356.454; SMILES CS[C@]1(CO)C(=O)N2[C@H]3C(=CC=C[C@@H]3O)C[C@@]2(SC)C(=O)N1C; InChIKey OVBAGMZLGLXSBN-UOVKNHIHSA-N; synonyms bis(methylsulfanyl)gliotoxin; bis(methylthio)gliotoxin; bisdethiobis(methylthio)gliotoxin; MetaCyc CPD-17053; reaction: S-Adenosyl-L-methionine + MmGT <=> S-Adenosyl-homocysteine + H+ + BmGT (rxn43336)
alpha-colitosyl-(1->2)-beta-D-galactosyl-(1->3)-N-acetyl-D-glucosamine (cpd33032): formula C75H123NO20P2, charge -2, mass 513.495; SMILES CC(=O)N[C@H]1[C@@H](OP(=O)([O-])OP(=O)([O-])OC/C=C(/C)CC/C=C(/C)CC/C=C(/C)CC/C=C(/C)CC/C=C(/C)CC/C=C(/C)CC/C=C(/C)CC/C=C(/C)CC/C=C(\C)CC/C=C(\C)CCC=C(C)C)O[C@H](CO)[C@@H](O)[C@@H]1O[C@@H]1O[C@H](CO)[C@H](O)[C@H](O)[C@H]1O[C@@H]1O[C@@H](C)[C@@H](O)C[C@@H]1O; InChIKey QHVXMEIKVUFKBR-YMIPJOMJSA-L; synonyms alpha-D-Col-(1->2)-beta-D-Gal-(1->3)-alpha-D-GlcNAc-PP-Und; alpha-colitosyl-(1->2)-beta-D-galactosyl-(1->3)-N-acetyl-D-glucosaminyl-diphospho-ditrans,octacis-undecaprenol; MetaCyc CPD-18920; reaction: GDP + alpha-colitosyl-(1->2)-beta-D-galactosyl-(1->3)-N-acetyl-D-glucosamine => Lacto-N-biose + GDP-L-colitose (rxn47384)
2-benzyl-8-(cyclopentylmethyl)-6-(4-hydroxyphenyl)-7H-imidazo[1,2-a]pyrazin-3-one (cpd33033): formula C25H25N3O2, charge 0, mass 399.491; SMILES Oc1ccc(-c2cn3c(O)c(Cc4ccccc4)nc3c(CC3CCCC3)n2)cc1; InChIKey UCSBOFLEOACXIR-UHFFFAOYSA-N; synonyms coelenterazine hcp; MetaCyc CPD-20226
10-oxo-13-hydroxy-11(E),15(Z)-octadecadienoate (cpd33034): formula C18H29O4, charge -1, mass 309.425; SMILES CC/C=C\CC(O)/C=C/C(=O)CCCCCCCCC(=O)[O-]; InChIKey MHALAIOXRHAOFI-IQPNXQBCSA-M; synonyms 10-oxo-13-hydroxy-11(E),15(Z)-octadecadienoic acid; 9-gamma-ketol (linolenic acid); MetaCyc CPD-19358
3-hydroxy-3-methyloctanoate (cpd33036): formula C9H17O3, charge -1, mass 173.231; SMILES CCCCCC(C)(O)CC(=O)[O-]; InChIKey VHOZGIBKJJMDLO-UHFFFAOYSA-M; MetaCyc CPD-21094
S-(methylmercury)-L-cysteine (cpd33038): formula C4H9HgNO2S, charge 0, mass 335.771; SMILES [CH3][Hg][S]C[C@H]([NH3+])C(=O)[O-]; InChIKey OMYFBIZVJYGJJA-JIZZDEOASA-N; MetaCyc CPD-21196; reaction: H2O + S-(methylmercury)-L-cysteinylglycine <=> Glycine + S-(methylmercury)-L-cysteine (rxn46539)
(11E)-dodec-11-enoate (cpd33039): formula C12H21O2, charge -1, mass 197.297; SMILES C=CCCCCCCCCCC(=O)[O-]; InChIKey GZZPOFFXKUVNSW-UHFFFAOYSA-M; synonyms 11-dodecenoate; MetaCyc CPD-17639